Asparagine and aspartate biosynthesis
Source: PANTHER, through Pathway Commons. Organism: Homo sapiens.
Genes (1): ASNS
Small molecules (8): 2-oxoglutarate(2-); adenosine 5'-monophosphate; ammonia; asparagine; aspartate(2-); glutamate(2-); glutamine; oxaloacetate(2-)
The pairs below are inferred automatically from reactions and complexes. Any citations are for those, not for the pair itself.

Network:
Each of glutamine, aspartate(2-) is consumed under control of ASNS.
ammonia is used to produce adenosine 5'-monophosphate, asparagine.
oxaloacetate(2-) is used to produce 2-oxoglutarate(2-) [PMID 2241899, 4052435, 26902786, 31422819]; aspartate(2-).
Each of glutamine, aspartate(2-) is used to produce adenosine 5'-monophosphate, asparagine, glutamate(2-).
glutamate(2-) is used to produce 2-oxoglutarate(2-), aspartate(2-).
ASNS controls production of adenosine 5'-monophosphate [PMID 2564390, 2886907]; asparagine, glutamate(2-).
Each of ammonia, glutamine reacts with aspartate(2-).
oxaloacetate(2-) reacts with glutamate(2-).